Otop3 (MGI:MGI:1916852)
Organism: Mus musculus
Type: Gene Ontology causal activity model

Other statements:
- Otop3 (located in membrane) [sequence similarity: PMID 12651873]